MNXR142055: reaction in the MetaNetX namespace

Reaction: (2E)-hexadecenoyl-CoA (MNXM1104633) + L-serine (MNXM737787) = CO2 (MNXM13) + 3-dehydrosphingosine (MNXM6791) + CoA (MNXM727276)
Mass and charge balanced.
Compounds:
- (2E)-hexadecenoyl-CoA (MNXM1104633; chebi:61526), C37H60N7O17P3S, charge -4, SMILES CCCCCCCCCCCCC/C=C/C(=O)SCCNC(=O)CCNC(=O)[C@H](O)C(C)(C)COP(=O)([O-])OP(=O)([O-])OC[C@H]1O[C@@H](N2C=NC3=C2N=CN=C3N)[C@H](O)[C@@H]1OP(=O)([O-])[O-]
- L-serine (MNXM737787; chebi:33384), C3H7NO3, charge 0, SMILES [NH3+][C@@H](CO)C(=O)[O-]
- CO2 (MNXM13; chebi:16526), CO2, charge 0, SMILES O=C=O
- 3-dehydrosphingosine (MNXM6791; chebi:20096), C18H35NO2, charge 0, SMILES CCCCCCCCCCCCC/C=C/C(=O)[C@@H](N)CO
- CoA (MNXM727276; chebi:57287), C21H32N7O16P3S, charge -4, SMILES CC(C)(COP(=O)([O-])OP(=O)([O-])OC[C@H]1O[C@@H](N2C=NC3=C2N=CN=C3N)[C@H](O)[C@@H]1OP(=O)([O-])[O-])[C@@H](O)C(=O)NCCC(=O)NCCS

The same reaction in each source database:
- ModelSEED rxn03457: CoA + CO2 + 3-Ketosphingosine = L-Serine + H+ + (2E)-Hexadecenoyl-CoA
